diabetes mellitus
Rattus norvegicus, PhosphoSitePlus disease-associated sites

Proteins with increased modification (6):
- Cryab (crystallin, alpha B): S19-p increased (increased at 12 weeks in all rat strains); S45-p increased (increased at 12 weeks in all rat strains); S59-p increased (increased at 12 weeks in all rat strains); PMID 24349305
- Aqp2 (aquaporin 2): S256-p increased; PMID 18029369
- Oprm1 (opioid receptor, mu 1): T370-p increased; PMID 26713421
- Rps6kb1 (ribosomal protein S6 kinase B1): T412-p increased; PMID 20943765
- Mapt (microtubule-associated protein tau): S513-p increased; PMID 20398714
- Ubtf (upstream binding transcription factor): S389-p increased; PMID 20943765

Proteins with decreased modification (1):
- Gsk3b (glycogen synthase kinase 3 beta): S9-p decreased (A high fat diet and streptozotocin induced diabetes and decreased GSK3B S9 phosphorylation and increase tau phosphorylation.); PMID 20398714

Proteins with changes both ways (1):
- Nos3 (nitric oxide synthase 3): S1176-p decreased; S1176-gl increased; PMID 16085713
